Reaction: S-Adenosyl-L-methionine + Hydrosulfide <-> S-Adenosyl-L-homocysteine + Methanethiol (SABIO-RK)

Arabidopsis thaliana: methyl halide transferase (EC 2.1.1.165), HOL2 (O80562). Source: Arabidopsis HARMLESS TO OZONE LAYER protein methylates a glucosinolate breakdown product and functions in resistance to Pseudomonas syringae pv. maculicola (PMID 19419967).
  - S-Adenosyl-L-methionine + Hydrosulfide => S-Adenosyl-L-homocysteine + Methanethiol; recombinant; 25 °C; concentration(S-Adenosyl-L-methionine) 0.0005 M, concentration(Hydrosulfide) 0.00011 to 0.0017 M, Vmax 0.00052 ± 1.7e-05 mol s^-1 g^-1, kcat 1.4e+07 ± 4.5e+05 s^-1, Km(Hydrosulfide) 0.0011 ± 5.7e-05 M, kcat/Km(Hydrosulfide) 1.2e+10 M^-1 s^-1, concentration(unknown compound) 0.021 mg/ml
  - Hydrosulfide + S-Adenosyl-L-methionine => S-Adenosyl-L-homocysteine + Methanethiol; recombinant; 25 °C; concentration(S-Adenosyl-L-methionine) 7.8e-06 to 0.00013 M, kcat/Km(S-Adenosyl-L-methionine) 1.1e+11 M^-1 s^-1, Km(S-Adenosyl-L-methionine) 4.9e-05 ± 2.1e-07 M, kcat 5.3e+06 ± 6e+05 s^-1, Vmax 0.0002 ± 2.2e-05 mol s^-1 g^-1, concentration(unknown compound) 0.021 mg/ml, concentration(Hydrosulfide) 0.0017 M
Arabidopsis thaliana: methyl halide transferase (EC 2.1.1.165), HOL1 (Q0WP12). Source: Arabidopsis HARMLESS TO OZONE LAYER protein methylates a glucosinolate breakdown product and functions in resistance to Pseudomonas syringae pv. maculicola (PMID 19419967).
  - S-Adenosyl-L-methionine + Hydrosulfide => S-Adenosyl-L-homocysteine + Methanethiol; recombinant; 25 °C; concentration(Hydrosulfide) 0.00011 to 0.0017 M, kcat/Km(Hydrosulfide) 2.7e+11 M^-1 s^-1, concentration(S-Adenosyl-L-methionine) 0.0005 M, kcat 7e+07 ± 5.8e+06 s^-1, Km(Hydrosulfide) 0.00026 ± 0.00011 M, concentration(unknown compound) 0.021 mg/ml, Vmax 0.0026 ± 0.00022 mol s^-1 g^-1
  - S-Adenosyl-L-methionine + Hydrosulfide => S-Adenosyl-L-homocysteine + Methanethiol; recombinant; 25 °C; concentration(S-Adenosyl-L-methionine) 7.8e-06 to 0.00013 M, concentration(Hydrosulfide) 0.0017 M, kcat/Km(S-Adenosyl-L-methionine) 3.9e+11 M^-1 s^-1, concentration(unknown compound) 0.021 mg/ml, Km(S-Adenosyl-L-methionine) 9.2e-05 ± 1.1e-07 M, Vmax 0.0014 ± 7e-05 mol s^-1 g^-1, kcat 3.6e+07 ± 1.9e+06 s^-1
Arabidopsis thaliana: methyl halide transferase (EC 2.1.1.165), HOL3 (Q6AWU6). Source: Arabidopsis HARMLESS TO OZONE LAYER protein methylates a glucosinolate breakdown product and functions in resistance to Pseudomonas syringae pv. maculicola (PMID 19419967).
  - Hydrosulfide + S-Adenosyl-L-methionine => Methanethiol + S-Adenosyl-L-homocysteine; recombinant; 25 °C; concentration(S-Adenosyl-L-methionine) 0.0005 M, kcat 3.5e+07 ± 2.4e+06 s^-1, Km(Hydrosulfide) 0.0013 ± 0.00017 M, concentration(Hydrosulfide) 0.00011 to 0.0017 M, kcat/Km(Hydrosulfide) 2.8e+10 M^-1 s^-1, concentration(unknown compound) 0.021 mg/ml, Vmax 0.0013 ± 9.1e-05 mol s^-1 g^-1
  - Hydrosulfide + S-Adenosyl-L-methionine => S-Adenosyl-L-homocysteine + Methanethiol; recombinant; 25 °C; kcat 1.1e+07 ± 5.2e+05 s^-1, concentration(S-Adenosyl-L-methionine) 7.8e-06 to 0.00013 M, Km(S-Adenosyl-L-methionine) 4e-05 ± 9.2e-08 M, concentration(Hydrosulfide) 0.0017 M, Vmax 0.00041 ± 2e-05 mol s^-1 g^-1, kcat/Km(S-Adenosyl-L-methionine) 2.7e+11 M^-1 s^-1, concentration(unknown compound) 0.021 mg/ml